Organism: Pseudomonas aeruginosa PAO1
Location: Cytoplasmic
General function: biosynthetic process, phenazine biosynthetic process

## Reactions
chorismate + L-glutamine => 2-amino-4-deoxyisochorismate + L-glutamate

## Gene Ontology
Process: biosynthetic process; phenazine biosynthetic process

Protein: phenazine biosynthesis protein PhzE (phzE1, PA4214)